Organism: Gillisella ampelina (strain ATCC BAA-846 / DSM 112012 / S4) (Agrobacterium vitis)

Sub-pathway: GMP from XMP (L-Gln route)
Step 1 of 1: GMP synthase [glutamine-hydrolyzing], gene guaA (Avi_0327), UniProt B9JZA3, EC 6.3.5.2
  XMP + L-glutamine + ATP + H2O = GMP + L-glutamate + AMP + diphosphate + 2 H(+) [RHEA:11680]
  Evidence for the pathway: by sequence model

Pathway: GMP biosynthesis (purine metabolism) in Gillisella ampelina (strain ATCC BAA-846 / DSM 112012 / S4) (Agrobacterium vitis).
